MNXR187951: 4-nitroso-2,6-dinitrotoluene nitrosoreductase

Reaction: 4-nitroso-2,6-dinitrotoluene + a reduced two electron carrier = 4-hydroxylamino-2,6-dinitrotoluene + Acceptor
Not balanced or not checked.
Compounds:
- 4-nitroso-2,6-dinitrotoluene (MNXM10228; metacycM:CPD-10453), C7H5N3O5, charge 0, SMILES CC1=C([N+](=O)[O-])C=C(N=O)C=C1[N+](=O)[O-]
- a reduced two electron carrier (MNXM36; metacycM:Donor-H2), H4*, charge 0, SMILES [H][*]([H])([H])[H]
- 4-hydroxylamino-2,6-dinitrotoluene (MNXM1803; chebi:20408), C7H7N3O5, charge 0, SMILES CC1=C([N+](=O)[O-])C=C(NO)C=C1[N+](=O)[O-]
- Acceptor (MNXM8975; keggC:C00028)

The same reaction in each source database:
- ModelSEED rxn48355 (4-nitroso-2,6-dinitrotoluene nitrosoreductase): 4-NO-2,6-dinitrotoluene + Donor-H2 = 4-Hydroxylamino-2,6-dinitrotoluene + Acceptor
